# Atalaphylline
KEGG compound C10645

[Properties]
  Formula: C23H25NO4
  Exact mass: 379.1784
  Mol weight: 379.45

[Classification]
  Phytochemical compounds > Alkaloids > Alkaloids derived from tryptophan and anthranilic acid > Acridone alkaloids

[Cross-references]
  CAS: 28233-35-4
  PubChem: 12828
  KNApSAcK: C00002139
  NIKKAJI: J21.545G
